Regulated entity: TPD52
Type: protein
Organism: Homo sapiens
Identifier: P55327
Protein name: Tumor protein D52

Curated causal relations that act on it:
1. CAMK2D (Calcium/calmodulin-dependent protein kinase type II subunit delta) acts, with unknown effect, on TPD52 by phosphorylation at Ser176 (KNSPTFKsFEEKVEN).
  Evidence (PMID 20946871; Homo sapiens): Here we demonstrate, using site-specific mutations, that ca(2+)-sensitive phosphorylation at serine 136 modulates the accumulation of d52 at the plasma membrane within 2 min of cell stimulation
  Evidence (PMID 20032513; Homo sapiens): Here we demonstrate, using site-specific mutations, that ca(2+)-sensitive phosphorylation at serine 136 modulates the accumulation of d52 at the plasma membrane within 2 min of cell stimulation